A KEGG ortholog group

## Pathways
- Virion - Hepatitis viruses (map03272)

## Functional classification
- KEGG Orthology (KO) > Brite Hierarchies > Viral protein families > Viral proteins
- Viral proteins > +ssRNA viruses > Hepatitis E virus

This ortholog is Hepeviridae non-structural polyprotein pORF1.
KEGG ortholog K27799
Symbol: HEVgp01

## References
- Bi SL et al. The sequence of hepatitis E virus isolated directly from a single source during an outbreak in China. Virus Res 28:233-47 (1993) PMID:8346669
